One subsystem of Escherichia coli str. B substr. BL21(DE3) (BioModels MODEL2408040002), a genome-scale metabolic model of Escherichia coli: 19 reactions and 26 genes.
The model assigns no subsystems; reactions are grouped by the KEGG pathway of their KEGG reaction, so a group may be only a fragment of its pathway.

1. Acetyl-CoA synthetase, EC 6.2.1.1
   Acetate + ATP + CoA → Acetyl-CoA + AMP + Diphosphate  (cytosol)
   Genes: acs [ECD_03941]

2. Phosphotransacetylase, EC 2.3.1.8
   Acetyl-CoA + Phosphate ⇌ Acetyl phosphate + CoA  (cytosol)
   Genes: pta [ECD_02222] or eutD [ECD_02349]

3. Acetate kinase, EC 2.7.2.1, 2.7.2.15
   Acetate + ATP ⇌ Acetyl phosphate + ADP  (cytosol)
   Genes: purT [ECD_01820] or ackA [ECD_02221] or tdcD [ECD_02982]

4. Fructose-bisphosphate aldolase, EC 4.1.2.13
   D-Fructose 1,6-bisphosphate ⇌ Dihydroxyacetone phosphate + Glyceraldehyde 3-phosphate  (cytosol)
   Genes: fbaA [ECD_02756] or fbaB [ECD_02025]

5. Phosphoenolpyruvate synthase, EC 2.7.9.2
   ATP + H2O + Pyruvate → AMP + 2 H+ + Phosphoenolpyruvate + Phosphate  (cytosol)
   Genes: ppsA [ECD_01671]

6. Enolase, EC 4.2.1.11
   D-Glycerate 2-phosphate ⇌ H2O + Phosphoenolpyruvate  (cytosol)
   Genes: eno [ECD_02624]

7. Phosphoenolpyruvate carboxylase, EC 4.1.1.31
   CO2 + H2O + Phosphoenolpyruvate → H+ + Oxaloacetate + Phosphate  (cytosol)
   Genes: ppc [ECD_03841]

8. Malate dehydrogenase, EC 1.1.1.299, 1.1.1.37
   L-Malate + NAD+ ⇌ H+ + NADH + Oxaloacetate  (cytosol)
   Genes: mdh [ECD_03096]

9. Hydroxypyruvate reductase (NADH), EC 1.1.1.26, 1.1.1.29, 1.1.1.81
   H+ + Hydroxypyruvate + NADH → (R)-Glycerate + NAD+  (cytosol)
   Genes: ghrA [ECD_01030] or ghrB [ECD_03403]

10. Glycerate kinase, EC 2.7.1.165, 2.7.1.31
   ATP + (R)-Glycerate → D-Glycerate 2-phosphate + ADP + H+  (cytosol)
   Genes: garK [ECD_02989]

11. Phosphoglycerate mutase, EC 5.4.2.1, 5.4.2.11, 5.4.2.12
   D-Glycerate 2-phosphate ⇌ 3-Phospho-D-glycerate  (cytosol)
   Genes: gpmA [ECD_00708] or gpmM [ECD_03470]

12. Phosphoglycerate dehydrogenase, EC 1.1.1.95
   3-Phospho-D-glycerate + NAD+ → 3-Phosphohydroxypyruvate + H+ + NADH  (cytosol)
   Genes: serA [ECD_02744]

13. Phosphoserine transaminase, EC 2.6.1.52
   3-Phosphohydroxypyruvate + L-Glutamate → 2-Oxoglutarate + O-Phospho-L-serine  (cytosol)
   Genes: serC [ECD_00911]

14. Phosphoserine phosphatase (L-serine), EC 3.1.3.3
   H2O + O-Phospho-L-serine → Phosphate + L-Serine  (cytosol)
   Genes: serB [ECD_04264]

15. Glycine hydroxymethyltransferase, reversible, EC 2.1.2.1
   L-Serine + 5,6,7,8-Tetrahydrofolate ⇌ Glycine + H2O + 5,10-Methylenetetrahydrofolate  (cytosol)
   Genes: glyA [ECD_02443]

16. Phospho-L-serine phosphatase (periplasmic), EC 3.1.3.3
   H2O + O-Phospho-L-serine → Phosphate + L-Serine  (periplasm)
   Genes: aphA [ECD_03927] or phoA [ECD_00330]

17. Formaldehyde dehydrogenase, EC 1.1.1.-, 1.1.1.284
   Hydroxymethylglutathione + NAD+ ⇌ S-Formylglutathione + H+ + NADH  (cytosol)
   Genes: frmA [ECD_00310]

18. S-Formylglutathione hydralase, EC 3.1.2.12
   S-Formylglutathione + H2O → Formate + Reduced glutathione + H+  (cytosol)
   Genes: yeiG [ECD_02083] or frmB [ECD_00309]

19. Formaldehyde glutathione ligase (spontaneous), EC 4.4.1.22
   Formaldehyde + Reduced glutathione ⇌ Hydroxymethylglutathione  (cytosol)
   Genes: none (spontaneous)

Subsystem: Methane metabolism